MNXR115622: 5-formyltetrahydrofolate cyclo-ligase

Reaction: a 5,10-methenyltetrahydrofolate (MNXM1101127) + ADP (MNXM40333) + phosphate (MNXM9) = a (6S)-5-formyltetrahydrofolate (MNXM147435) + ATP (MNXM3)
Not balanced or not checked.
EC numbers: 6.3.3.2 (5-formyltetrahydrofolate cyclo-ligase)

The same reaction in each source database:
- MetaCyc 5-FORMYL-THF-CYCLO-LIGASE-RXN: a (6S)-5-formyltetrahydrofolate + ATP => a 5,10-methenyltetrahydrofolate + ADP + phosphate
